mac (ZFIN:ZDB-GENE-070117-2197)
GO-CAM causal activity model. Organism: Danio rerio.

Annotated activities:
- ZDB-GENE-070117-2197 acts causally upstream of or within pigmentation [mutant phenotype: PMID 9007256]